Data on one enzyme class from the literature (BRENDA) (part 6 of 7)
Reaction: S-methyl-5'-thioadenosine + phosphate = adenine + S-methyl-5-thio-alpha-D-ribose 1-phosphate

Molecular weight:
- 160000 Da (gel filtration); Saccharolobus solfataricus [Cacciapuoti 1994, Cacciapuoti 1999]
- 160000 Da (recombinant enzyme); Saccharolobus solfataricus [Cacciapuoti 1999]
- 160000 Da (recombinant enzyme, gel filtration); Saccharolobus solfataricus [Cacciapuoti 1999]
- 180000 Da (gel filtration); Pyrococcus furiosus, Saccharolobus solfataricus [Cacciapuoti 2003, Cacciapuoti 2005]
- 26000 Da (x * 26000, calculated from sequence); Saccharolobus solfataricus [Cacciapuoti 1996]
- 27000 Da (6 * 27000, SDS-PAGE); Saccharolobus solfataricus [Cacciapuoti 1994]
- 27000 Da (6 * 27000, recombinant enzyme, SDS-PAGE); Saccharolobus solfataricus [Cacciapuoti 1999]
- 27000 Da (6 * 27000, recombinant enzyme, crystal structure analysis); Saccharolobus solfataricus [Cacciapuoti 2001]
- 27460 Da (sequence analysis); Arabidopsis thaliana [Siu 2008]
- 28000 Da; Arabidopsis thaliana [Oh 2008]
- 28450 Da (sequence analysis); Arabidopsis thaliana [Siu 2008]
- 30000 Da (3 * 30000, SDS-PAGE); uncultured bacterium [Bartasun 2013]
- 30000 Da (3 * 30000, recombinant enzyme, SDS-PAGE); Homo sapiens [Della Ragione 1996]
- 30000 Da (6 * 30000, SDS-PAGE); Pyrococcus furiosus, Saccharolobus solfataricus [Cacciapuoti 2003, Cacciapuoti 2005]
- 30000 Da (SDS-PAGE); Mycobacterium tuberculosis [Buckoreelall 2012]
- 30300 Da (2 * 30300, SDS-PAGE); Homo sapiens [Toorchen 1991]
- 31000 Da (x * 31000, SDS-PAGE); Homo sapiens [Bistulfi 2016]
- 32000 Da (3 * 32000, SDS-PAGE); Bos taurus [Della Ragione 1990]
- 32000 Da (3 * 32000, calculated from amino acid sequence); uncultured bacterium [Bartasun 2013]
- 32500 Da (3 * 32500, SDS-PAGE with addition of 8 M urea and 1% 2-mercaptoethanol); Homo sapiens [Della Ragione 1986]
- 34000 Da (x * 34000, SDS-PAGE); Trypanosoma brucei [Vodnala 2016]
- 54000 Da (gel filtration); Homo sapiens [Fabianowska-Majewska 1994]
- 55000 Da (gel filtration); Homo sapiens [Toorchen 1991]
- 60000 Da (gel filtration); Mycobacterium tuberculosis [Buckoreelall 2012]
- 64000 Da (gel filtration); Rattus norvegicus [Lee 1993]
- 89000 Da (gel filtration); Leishmania donovani [Koszalka 1986]
- 90000 Da (gel filtration); Rattus norvegicus [Ferro 1979]
- 90000 Da (recombinant enzyme, gel filtration); Homo sapiens [Della Ragione 1996]
- 97000 Da (gel filtration); uncultured bacterium [Bartasun 2013]
- 98000 Da (gel filtration); Homo sapiens, Bos taurus [Della Ragione 1986, Della Ragione 1990]
- 98000 Da (sedimentation equilibrium); Bos taurus [Della Ragione 1990]

pH optimum:
- pI: 5.2; Caldariella acidophila [Carteni'-Farina 1979]
- pI: 5.5; Homo sapiens [Della Ragione 1986]
- pI: 5.7; Saccharolobus solfataricus [Cacciapuoti 1994]
- 6; Arabidopsis thaliana [Siu 2008]
- 7 (7-7.5 optimal pH); Mycobacterium tuberculosis [Buckoreelall 2012]
- 7 (assay at); Trypanosoma brucei brucei [Bacchi 1999]
- 7.1-7.6; Homo sapiens [Della Ragione 1986]
- 7.2; Caldariella acidophila, Rattus norvegicus [Carteni'-Farina 1979, Lee 1993]
- 7.4; Saccharolobus solfataricus [Cacciapuoti 1994]
- 7.4 (assay at); Homo sapiens, Saccharolobus solfataricus, Pyrococcus furiosus [Della Ragione 1996, Cacciapuoti 2001, Cacciapuoti 2003, Evans 2005, Guan 2011, Cacciapuoti 2011, Bagarolo 2015]
- 7.4-8; Rattus norvegicus [Garbers 1978]
- 7.5; Rattus norvegicus [Pegg 1969]
- 7.5 (assay at); Rattus norvegicus, Homo sapiens [Ferro 1979, Singh 2006]
- 8; Arabidopsis thaliana [Siu 2008]

pH range:
- 5-10; Saccharolobus solfataricus [Cacciapuoti 1994]
- 6-9 (50% of activity maximum at pH 6.0 and pH 9.0); Caldariella acidophila [Carteni'-Farina 1979]
- 6.2-8.6 (50% of activity maximum at pH 6.2 and pH 8.6); Homo sapiens [Della Ragione 1986]
- 6.5-8.5 (considerable decrease of activity below pH 6.5 and above pH 8.5); Rattus norvegicus [Pegg 1969]
- 6.5-9 (pH 6.5: about 55% of maximal activity, pH 9.0: about 55% of maximal activity); Mycobacterium tuberculosis [Buckoreelall 2012]

Temperature optimum:
- 100 °C (recombinant enzyme); Saccharolobus solfataricus [Cacciapuoti 1999]
- 107 °C (mutant enzyme C259S/C261S/C262S/C200S/C205S/C164S); Saccharolobus solfataricus [Bagarolo 2015]
- 112 °C (mutant enzyme C259S/C261S/C262S/C200S/C205S); Saccharolobus solfataricus [Bagarolo 2015]
- 114 °C (mutant enzyme C259S/C261S/C262S/C200S/C205S and mutant enzyme C259S/C261S/C262S); Saccharolobus solfataricus [Bagarolo 2015]
- 115 °C (mutant enzyme C259S/C261S and mutant enzyme C259S); Saccharolobus solfataricus [Bagarolo 2015]
- 120 °C; Saccharolobus solfataricus [Cacciapuoti 1992, Cacciapuoti 1994, Appleby 2001]
- 120 °C (recombinant enzyme); Saccharolobus solfataricus [Appleby 2001]
- 120 °C (wild-type enzyme); Saccharolobus solfataricus [Cacciapuoti 1999, Cacciapuoti 2005, Bagarolo 2015]
- 125 °C; Pyrococcus furiosus [Cacciapuoti 2003]
- 25 °C (assay at); Homo sapiens [Singh 2006, Evans 2005, Guan 2011]
- 37 °C (assay at); Rattus norvegicus, Homo sapiens, Bos taurus, Trypanosoma brucei brucei, Sus scrofa [Pegg 1969, Garbers 1978, Ferro 1979, Della Ragione 1986, Della Ragione 1990, Della Ragione 1996, Bacchi 1999, Slominska 2000]
- 47 °C; Homo sapiens [White 1982]
- 70 °C; Rattus norvegicus [Lee 1993]
- 70 °C (assay at); Caldariella acidophila, Saccharolobus solfataricus [Carteni'-Farina 1979, Zappia 1983, Cacciapuoti 1994, Cacciapuoti 1999]
- 80 °C (assay at); Pyrococcus furiosus [Cacciapuoti 2003, Cacciapuoti 2011]
- 95 °C; Caldariella acidophila [Carteni'-Farina 1979, Zappia 1983]

Temperature range:
- 20-60 °C; Leishmania donovani [Koszalka 1986]
- 30-120 °C (recombinant enzyme); Saccharolobus solfataricus [Cacciapuoti 1999]
- 30-150 °C; Saccharolobus solfataricus [Cacciapuoti 1994]
- 60-120 °C (60°C: about 40% of maximal activity, 120°C: about 40% of maximal activity, recombinant enzyme); Saccharolobus solfataricus [Cacciapuoti 1999]
- 70-160 °C; Pyrococcus furiosus [Cacciapuoti 2003]
- 86-95 °C (2 different activation energy-dependent processes occur below and above 100°C); Pyrococcus furiosus [Cacciapuoti 2003]
- 86-95 °C (86°C: 50% of activity maximum, 95°C: activity maximum, no activity at 40°C); Caldariella acidophila [Carteni'-Farina 1979, Zappia 1983]
- 90-130 °C (90°C: about 50% of maximal activity, 130°C: about 70% of maximal activity); Saccharolobus solfataricus [Cacciapuoti 1994]
- 95-140 °C (95°C: about 50% of maximal activity, 140°C: about 45% of maximal activity, wild-type enzyme); Saccharolobus solfataricus [Cacciapuoti 2005]

pI:
- 5.7 (isoelectric focusing on polyacrylamide gel in the pH ranges 3-10 and 4.5-6.0); Saccharolobus solfataricus [Cacciapuoti 1994]
- 6.54 (calculation from nucleotide sequence); Saccharolobus solfataricus [Cacciapuoti 2005]

pH stability:
- 5.5-8 (the enzyme activity is stable between pH 5.5 and 8.0); Trypanosoma brucei [Vodnala 2016]

Thermal stability:
- PfMTAP is a highly thermostable protein; Pyrococcus furiosus [Cacciapuoti 2011]
- disulfide linkages play a key role in thermal stability; Saccharolobus solfataricus [Appleby 2001]
- high degree of thermal stability; Rattus norvegicus [Lee 1993]
- resistance to thermal inactivation is increased remarkably by addition of 5'-methylthioadenosine or phosphate; Homo sapiens [Della Ragione 1986]
- the hexameric hyperthermophilic protein contains in each subunit two pairs of disulfide bridges, a CXC motif, and one free cysteine. All cysteine pairs and especially the CXC motif significantly contribute to the enzyme thermal stability; Saccharolobus solfataricus [Bagarolo 2015]
- the recombinant 5'-methylthioadenosine phosphorylase is less thermophilic and thermostable than the Sulfolobus solfataricus enzyme, since an incorrect positioning of disulfide bonds within the molecule generates structures less stable to thermal unfolding; Saccharolobus solfataricus [Cacciapuoti 1999]
- the recombinant enzyme, expressed in Escherichia coli, is less thermostable and thermophilic than the native enzyme due to incorrect positioning of disulfide bonds; Saccharolobus solfataricus [Cacciapuoti 1999]
- 100 °C (1 h, 15% loss of activity of recombinant enzyme, wild-type enzyme remains stable); Saccharolobus solfataricus [Cacciapuoti 1999]
- 100 °C (1 h, stable); Caldariella acidophila [Carteni'-Farina 1979, Zappia 1983]
- 100 °C (2 h, stable); Saccharolobus solfataricus [Appleby 2001]
- 100 °C (5 h, 98% remaining activity); Pyrococcus furiosus [Cacciapuoti 2003]
- 100 °C (recombinant enzyme, 1 h, 85% remaining activity); Saccharolobus solfataricus [Cacciapuoti 1999]
- 100 °C (recombinant enzyme, 1 h, 95% remainig activity in presence of 100 mM phosphate); Saccharolobus solfataricus [Cacciapuoti 2001]
- 100 °C (stable for at least 2 h); Saccharolobus solfataricus [Cacciapuoti 1992, Cacciapuoti 1994]
- 102 °C (5 min, 50% residual activity, mutant enzyme C259S/C261S); Saccharolobus solfataricus [Bagarolo 2015]
- 102 °C (apparent Tm, mutant enzyme C259S/C261S); Saccharolobus solfataricus [Cacciapuoti 2005]
- 106 °C (5 min, 50% residual activity, mutant enzyme C262S); Saccharolobus solfataricus [Bagarolo 2015]
- 106 °C (apparent Tm, mutant enzyme C262S); Saccharolobus solfataricus [Cacciapuoti 2005]
- 110 °C (recombinant enzyme, 10 min, 50% remaining activity in absence and 90% remaining activity in presence of 100 mM phosphate); Saccharolobus solfataricus [Cacciapuoti 2001]
- 110 °C (recombinant enzyme, 2 h, stable); Saccharolobus solfataricus [Appleby 2001]
- 111 °C (melting temperature of recombinant enzyme); Saccharolobus solfataricus [Cacciapuoti 1999]
- 111 °C (recombinant enzyme, melting temperature); Saccharolobus solfataricus [Cacciapuoti 1999]
- 112 °C (5 min, 50% residual activity, wild-type enzyme); Saccharolobus solfataricus [Bagarolo 2015]
- 112 °C (apparent Tm, wild-type enzyme); Saccharolobus solfataricus [Cacciapuoti 2005]
- 118 °C (recombinant enzyme in presence of 100 mM phosphate, melting temperature); Saccharolobus solfataricus [Cacciapuoti 1999]
- 120 °C; Saccharolobus solfataricus [Appleby 2001]
- 120 °C (2 h, stable); Saccharolobus solfataricus [Cacciapuoti 1994]
- 120 °C (recombinant enzyme, 10 min, no activity in absence and 50% remaining activity in presence of 100 mM phosphate); Saccharolobus solfataricus [Cacciapuoti 2001]
- 130 °C (half-inactivation time: 15 min); Saccharolobus solfataricus [Cacciapuoti 1994]
- 130 °C (half-life: 15 min); Saccharolobus solfataricus [Cacciapuoti 1992, Cacciapuoti 1994]
- 130 °C (half-life: 43 min); Pyrococcus furiosus [Cacciapuoti 2003]
- 132 °C (10 min, melting temperature); Saccharolobus solfataricus [Cacciapuoti 1992, Cacciapuoti 1994]
- 137 °C (melting temperature); Pyrococcus furiosus [Cacciapuoti 2003]
- 139 °C (melting temperature in presence of 100 mM phosphate); Pyrococcus furiosus [Cacciapuoti 2003]
- 140 °C (half-inactivation time: 5 min); Saccharolobus solfataricus [Cacciapuoti 1994]
- 140 °C (half-life: 13 min); Pyrococcus furiosus [Cacciapuoti 2003]
- 140 °C (half-life: 5 min); Saccharolobus solfataricus [Cacciapuoti 1992, Cacciapuoti 1994]
- 145 °C (half-life: 5 min); Pyrococcus furiosus [Cacciapuoti 2003]
- 37 °C (4h, 90% loss of activity); Mycobacterium tuberculosis [Buckoreelall 2012]
- 4 °C (4h, 40% loss of activity); Mycobacterium tuberculosis [Buckoreelall 2012]
- 40-55 °C (15 min, stable); Homo sapiens [Della Ragione 1986]
- 65 °C (rapid inactivation); Homo sapiens [Zappia 1978]
- 70 °C (15 min, complete loss of activity); Homo sapiens [Della Ragione 1986]
- 70 °C (recombinant enzyme, 0.8 M DTT, stable); Saccharolobus solfataricus [Cacciapuoti 1999]
- 73 °C (5 min, 50% residual activity, mutant enzyme C259S/C261S/C262S/C200S/C205S and mutant enzyme C259S/C261S/C262S/C200S/C205S/C138S/C164S); Saccharolobus solfataricus [Bagarolo 2015]
- 78 °C (5 min, 50% residual activity, mutant enzyme C259S/C261S/C262S/C200S/C205S/C138S); Saccharolobus solfataricus [Bagarolo 2015]
- 90 °C (1 h, wild-type enzyme is completely stable, mutant enzyme C262S loses 32% of its activity, mutant enzyme c259S/C261A loses 63% of its activity); Saccharolobus solfataricus [Cacciapuoti 2005]
- 90 °C (recombinant enzyme, 0.8 M DTT, 2 h, loss of 38% activity); Saccharolobus solfataricus [Cacciapuoti 1999]
- 91 °C (5 min, 50% residual activity, mutant enzyme C259S/C261S/C262S); Saccharolobus solfataricus [Bagarolo 2015]

Stability:
- after 40 min exposure to 10.4 GHz microwave radiation at 90°C the enzyme retains 78% activity compared to a control incubated at the same temperature without irradiation. KCl or NaCl increases the susceptibility to microwave irradiation. Protection against microwave inactivation by phosphate or sulfate.; Saccharolobus solfataricus [Porcelli 1997]
- dithiothreitol 0.8 M, reduction of thermostability; Pyrococcus furiosus [Cacciapuoti 2003]
- elimination of the disulfide bond Cys138Cys205 leads to an increased protease susceptibility; Saccharolobus solfataricus [Bagarolo 2015]
- enzyme is extremely stable to proteolytic cleavage; Pyrococcus furiosus [Cacciapuoti 2003]
- no loss of activity after 24 h at room temperature in presence of 9 M urea, 4 M guanidine hydrochloride, 0.075% SDS, 50% methanol, 50% ethanol, 50% dimethylformamide, 1 M NaCl, and 1% Triton X-100; Saccharolobus solfataricus [Cacciapuoti 1994]
- no loss of activity after treatment with thermolysin, trypsin, and chymotrypsin for 24 h at 37°C; Saccharolobus solfataricus [Cacciapuoti 1994]
- phosphate, and less efficiently also arsenate and sulfate, stabilize the recombinant enzyme against inactiviation by temperature, SDS, urea, and proteolytic enzymes; Saccharolobus solfataricus [Cacciapuoti 2001]
- rapid inactivation in absence of reducing agents: 50% inactivation within 24 h at both 4°C and -20°C; Homo sapiens [Della Ragione 1986]
- recombinant enzyme, 90°C in 2% SDS, 30 min, loss of 60% activity; Saccharolobus solfataricus [Cacciapuoti 2001]
- recombinant enzyme, 90°C in 8 M urea, 30 min, loss of 70% activity; Saccharolobus solfataricus [Cacciapuoti 2001]
- resistance to thermal inactivation is increased remarkably by addition of 5'-methylthioadenosine or phosphate; Homo sapiens [Della Ragione 1986]
- Stable to freeze-thawing; Homo sapiens [Zappia 1978]
- transition midpoint for guanidinium chloride-induced unfolding is 3.0 M after 22 h incubation. The value decreases to 2.0 M in presence of 30 mM dithiothreitol. The guanidinium chloride-induced unfolding is completely reversible; Pyrococcus furiosus [Cacciapuoti 2004]

Storage:
- -20°C, 10 mM Tris-HC1, pH 7.4, containing 1 mM EDTA, stable for at least 1 year; Saccharolobus solfataricus [Cacciapuoti 1994]
- -20°C, 5 mM DTT, 50 mM potassium phosphate, pH 7.4, less than 10% loss of activity after 1 month; Homo sapiens [Della Ragione 1986]
- -20°C, purified enzyme, Tris-HCl 10 mM, pH 7.4, 1 mM EDTA, stable at least 1 year; Saccharolobus solfataricus [Cacciapuoti 1994]
- -20°C, stable; Mycobacterium tuberculosis [Buckoreelall 2012]
- -20°C, stable for at least 3 weeks; Rattus norvegicus [Pegg 1969]
- -20°C, stable for several months; Caldariella acidophila [Zappia 1983]
- -70°C, stable for at least 4 months; Rattus norvegicus [Garbers 1978]
- 20°C, Tris-HCl 10 mM, pH 7.4, purified enzyme, stable for at least 1 year; Pyrococcus furiosus [Cacciapuoti 2003]

Oxidation stability:
- O2 partially inactivates; Homo sapiens [Zappia 1978]

Organic solvents:
- 1-propanol (at 50%: 88% remaining activity after 60 min at 50°C, 58% remaining activity after 60 min at 70°C, 22% remaining activity after 60 min at 90°C); Pyrococcus furiosus [Cacciapuoti 2003]
- 1-propanol (no loss of activity after 24 h at room temperature in presence of 50% methanol, loss of 90% activity at 90°C after 1 h); Saccharolobus solfataricus [Cacciapuoti 1994]
- acetonitrile (at 50%: stable at 90°C for 30 min, loss of 62% activity after 60 min); Pyrococcus furiosus [Cacciapuoti 2003]
- acetonitrile (loss of 89% activity at 70°C after 1 h); Saccharolobus solfataricus [Cacciapuoti 1994]
- dimethylformamide (at 50%: 48% remaining activity after 60 min at 50°C, 5% remaining activity after 60 min at 70°C, no activity at 90°C); Pyrococcus furiosus [Cacciapuoti 2003]
- dimethylformamide (no loss of activity after 24 h at room temperature in presence of 50% dimethylformamide, loss of 21% activity at 90°C after 1 h); Saccharolobus solfataricus [Cacciapuoti 1994]
- Ethanol (50%, 24 h at room temperature, no loss of activity); Saccharolobus solfataricus [Cacciapuoti 1994]
- Ethanol (at 50%: 90% remaining activity after 60 min at 50°C, 65% remaining activity after 60 min at 70°C, 30% remaining activity after 60 min at 90°C); Pyrococcus furiosus [Cacciapuoti 2003]
- Ethanol (no loss of activity after 24 h at room temperature in presence of 50% ethanol, loss of 88% activity at 90°C after 1 h); Saccharolobus solfataricus [Cacciapuoti 1994]
- guanidine-HCl (4 M, 24 h at room temperature, no loss of activity); Saccharolobus solfataricus [Cacciapuoti 1994]
- Methanol (50%, 24 h at room temperature, no loss of activity); Saccharolobus solfataricus [Cacciapuoti 1994]
- Methanol (at 50%: stable at 90°C for 30 min, loss of 77% activity after 60 min); Pyrococcus furiosus [Cacciapuoti 2003]
- Methanol (no loss of activity after 24 h at room temperature in presence of 50% methanol, loss of 80% activity at 90°C after 1 h); Saccharolobus solfataricus [Cacciapuoti 1994]
- N,N-dimethylformamide (50%, 24 h at room temperature, no loss of activity); Saccharolobus solfataricus [Cacciapuoti 1994]
- SDS (0.075%, 24 h at room temperature, no loss of activity. After 60 min of incubation in 2% SDS the enzyme remains fully active at 70°C and retains 20% residual activity at 90°C. Complete inactivation after 5 min at 100°C in 0.5% SDS); Saccharolobus solfataricus [Cacciapuoti 1994]
- tetrahydrofuran (at 50%: 77% remaining activity after 60 min at 50°C, 50% remaining activity after 60 min at 70°C, 3% remaining activity after 60 min at 90°C); Pyrococcus furiosus [Cacciapuoti 2003]
- tetrahydrofuran (loss of 76% activity at 70°C after 30 min, complete loss of activity after 1 h at 70°C); Saccharolobus solfataricus [Cacciapuoti 1994]
- Triton X-100 (9 M, 24 h at room temperature, no loss of activity); Saccharolobus solfataricus [Cacciapuoti 1994]
- urea (9 M, 24 h at room temperature, no loss of activity); Saccharolobus solfataricus [Cacciapuoti 1994]

Crystal structure:
- analysis of the crystal packing. Space group is C2, unit-cell parameters are a = 135.16, b = 138.09, c = 96.56 A, beta = 92.21°. The asymmetric unit contains two independent half-hexamers, the other half of each of which is generated by a crystallographic twofold axis; Saccharolobus solfataricus [Zhang 2012]
- apoenzyme and in complex with rhodamine B, hanging drop vapor diffusion method, using 35% (w/v) PPG 400, 75 mM MgCl2 and 0.1 M Bis-Tris pH 6.5; uncultured bacterium [Bartasun 2013]
- crystal structures of apo MTAP and MTAP in complex with p-Cl-PhT-DADMe-ImmA are determined at 1.9 and 2.0 A resolution, respectively. Inhibitor binding causes condensation of the enzyme active site, reorganization at the trimer interfaces, the release of water from the active sites and subunit interfaces, and compaction of the trimeric structure. These structural changes cause the entropy-favored binding of transition state analogues; Homo sapiens [Guan 2011]
- crystals are grown at either room temperature or 18°C using the hanging drop vapor diffusion technique. Determination of the structure of 5'-deoxy-5'-methylthioadenosine phosphorylase alone, as ternary complexes with sulfate plus substrates 5'-deoxy-5'-methylthioadenosine, adenosine, or guanosine, or with the noncleavable substrate analog formycin B and as binary complexes with phosphate or sulfate alone. The structure of unliganded SsMTAP is refined at 2.5 A resolution and the structures of the complexes are refined at resolutions ranging from 1.6 A to 2.0 A; Saccharolobus solfataricus [Appleby 2001]
- from recombinant enzyme, hanging drop-vapour diffusion method, protein 25 mg/ml, 10 mM Tris-HCl, pH 7.4, 5 mM DTT, 0.4 M NaCl against reservoir solution of 80 mM MES, pH 5.9, 5 mM DTT, 12% w/v polyethylene glycol 6000, 25% v/v ethylene glycol, in presence of substrates adenine, phosphate and sulfate, structure analysis by X-ray diffraction at light scattering; Homo sapiens [Appleby 1999]
- from recombinant enzyme, hanging drop-vapour diffusion method, protein solution, 7-10 mg/ml, 18°C, reservoir solution for native crystals: Tris-HCl 10 mM, pH 7.4, 28-30% dioxane, 12% 2-methyl-2,4-pentanediol, 0.12 M MgCl2, 0,04 M NaCl, for crystals of enzyme complexed with substrates or sulfate and phosphate ions, substrates are added and NaCl is exchanged for MgSO4 or NH4Cl and KH2PO4, respectively, X-ray structure determination and analysis; Saccharolobus solfataricus [Cacciapuoti 2001]
- hanging-drop, vapor-diffusion method at 22°C, the crystal structure of the enzyme in complex with 5'-deoxy-5'-methylthioadenosine and sulfate is determined to 1.45 A resolution; Saccharolobus solfataricus [Zhang 2006]
- in complex with 5'-methylthio-DADMe-immucillin A, 5'-butylthio-DADMe-immucillin A, 5'-propylthio-immucillin A or 5'-methylthio-tubercidin, sitting drop vapor diffusion method, using 0.2 M magnesium chloride, 0.1 M sodium citrate:citric acid (pH 5.5), and 40% (w/v) PEG 400 for 5'-methylthio-DADMe-immucillin A or 5'-propylthio-immucillin A, 3 M sodium chloride and 0.1 M sodium acetate (pH 4.5) for BT-DADMe-immucillin A, and 0.2 M magnesium chloride and 20% (w/v) PEG 3350 for 5'-methylthio-tubercidin; Homo sapiens [Firestone 2017]
- in complex with adenine, 5'-deoxy-5'-methylthioadenosine, tubercidin or sulfate, hanging drop vapor diffusion method, using 100 mM Bis-Tris or MES buffer, pH 6.1-6.7 and 14-18% (w/v) PEG 3350; Schistosoma mansoni [Torini 2016]
- in complex with adenine, by sitting- and hanging-drop formation at 22°C, at 2.9 A resolution. Belongs to space group P3121, monomer consists of seven alpha-helices, ten beta-strands, and a 3(10)-helix. Residues between 216 and 225 demonstrate weak electron density for both subunits, therefore indicating this loop has high flexibility. Bound adenine is located in the deep pocket formed by the monomer with the entrance partially covered by the adjacent subunit. This flap is critical in the formation of a wide dimer interface; Arabidopsis thaliana [Park 2009]
- in complex with adenine, hanging drop vapor diffusion method, using 20% (w/v) PEG-1000, 0.1 M phosphate-citrate (pH 4.2) and 0.2 M Li2SO4; Brucella melitensis [Kang 2014]
- MTAN1 in its apo form and in complex with formycin A and 5'-methylthiotubercidin to a resolution of 2.0 A, 1.9 A and 1.8 A, respectively. By hanging-drop, vapor-diffusion technique. Belongs to space group P21. The monomer of MTAN1 has a mixed alpha/beta structure composed of a twisted, ten-stranded mixed beta sheet flanked by seven alpha helices and two short 3(10) helices. In the MTAN1 crystals, the asymmetric unit contains two monomers, which interact via an interface involving the four loops beta2-beta3, beta4-alpha2, beta6-alpha2b and beta8-alpha4, and the alpha2, alpha2b, and alpha5 helices. Both polar and apolar residues are involved in hydrogen bond and van der Waals interactions; Arabidopsis thaliana [Siu 2008]
- the intersubunit interface of MTAN is highly hydrophobic and is dominated by van der Waals and hydrophobic interactions; Escherichia coli [Siu 2008]
- the structure of SsMTAP II is originally determined in space group P1 and shows R32 pseudosymmetry. Post-analysis using phenix.xtriage shows that the correct space group is C2. The structure refined in space group C2 is reported and the factors that initially led to the incorrect space-group assignment are discussed; Saccharolobus solfataricus [Zhang 2012]
- X-ray structure with (1S)-1-(9-deazaadenin-9-yl)-1,4-di-deoxy-1,4-imino-5-methylthio-D-ribitol; Homo sapiens [Singh 2004]

Enzyme: EC 2.4.2.28: S-methyl-5'-thioadenosine phosphorylase.

References:
[Pegg 1969] Pegg, A.E.; Williams-Ashman, H.G. Phosphate-stimulated breakdown of 5'-methylthioadenosine by rat ventral prostate (1969), Biochem. J., 115, 241-247.
[Carteni'-Farina 1979] Carteni'-Farina, M.; Oliva, A.; Romeo, G.; Napolitano, G.; De Rosa, M.; Gambacorta, A.; Zappia, V. 5'-Methylthioadenosine phosphorylase from Caldariella acidophila. Purification and properties (1979), Eur. J. Biochem., 101, 317-324.
[Garbers 1978] Garbers, D.L. Demonstration of 5'-methylthioadenosine phosphorylase activity in various rat tissues. Some properties of the enzyme from rat lung (1978), Biochim. Biophys. Acta, 523, 82-93.
[Lee 1993] Lee, S.H.; Cho, Y.D. Purification and properties of 5'-deoxy-5'methylthioadenosine phosphorylase from rat spleen (1993), Korean Biochem. J., 26, 433-439.
[Cacciapuoti 1992] Cacciapuoti, G.; Porcelli, M.; Bertoldo, C.; Zappia, V. Thermophilicity and thermostability of 5'-methylthioadenosine phosphorylase from Sulfolobus solfataricus (1992), Life Chem. Rep., 10, 75-81.
[Toorchen 1991] Toorchen, D.; Miller, R.L. Purification and characterization of 5'-deoxy-5'-methylthioadenosine (MTA) phosphorylase from human liver (1991), Biochem. Pharmacol., 41, 2023-2030.
[Koszalka 1986] Koszalka, G.W.; Krenitsky, T.A. 5'-Methyladenosine (MTA) phosphorylase from promastigotes of Leishmania donovani (1986), Adv. Exp. Med. Biol., 195B, 559-563.
[White 1982] White, M.W.; Vandenbark, A.A.; Barney, C.L.; Ferro, A.J. Structural analogs of 5'-methylthioadenosine as substrates and inhibitors of 5'-methylthioadenosine phosphorylase and as inhibitors of human lymphocyte transformation (1982), Biochem. Pharmacol., 31, 503-507.
[Zappia 1983] Zappia, V.; Carteni-Farina, M.; Romeo, G.; De Rosa, M.; Gambacorta, A. Purification and properties of 5'-methyladenosine phosphorylase from Caldariella acidophila (1983), Methods Enzymol., 94, 355-361.
[Zappia 1978] Zappia, V.; Oliva, A.; Cacciapuoti, G.; Galletti, P.; Mignucci, G.; Carteni-Farina, M. Substrate specificity of 5'-methylthioadenosine phosphorylase from human prostate (1978), Biochem. J., 175, 1043-1050.
[Ferro 1979] Ferro, A.J.; Wrobel, N.C.; Nicolette, J.A. 5-Methylthioribose 1-phosphate: a product of partially purified, rat liver 5'-methylthioadenosine phosphorylase activity (1979), Biochim. Biophys. Acta, 570, 65-73.
[Della Ragione 1986] Della Ragione, F.; Carteni-Farina, M.; Gragnaniello, V.; Schettino, M.I.; Zappia, V. Purification and characterization of 5'-deoxy-5'-methylthioadenosine phosphorylase from human placenta (1986), J. Biol. Chem., 261, 12324-12329.
[Della Ragione 1990] Della Ragione, F.; Oliva, A.; Gragnaniello, V.; Russo, G.L.; Palumbo, R.; Zappia, V. Physicochemical and immunological studies on mammalian 5'-deoxy-5'-methylthioadenosine phosphorylase (1990), J. Biol. Chem., 265, 6241-6246.
[Cacciapuoti 1994] Cacciapuoti, G.; Porcelli, M.; Bertoldo, C.; De Rosa, M.; Zappia, V. Purification and characterization of extremely thermophilic and thermostable 5'-methylthioadenosine phosphorylase from the archaeon Sulfolobus solfataricus. Purine nucleoside phosphorylase activity and evidence for intersubunit disulfide bonds (1994), J. Biol. Chem., 269, 24762-24769.
[Fabianowska-Majewska 1994] Fabianowska-Majewska, K.; Duley, J.; Fairbanks, L.; Simmonds, A.; Wasiak, T. Substrate specificity of methylthioadenosine phosphorylase from human liver (1994), Acta Biochim. Pol., 41, 391-395.
[Della Ragione 1996] Della Ragione, F.; Takabayashi, K.; Mastropietro, S.; Mercurio, C.; Oliva, A.; Russo, G.L.; Della Pietra, V.; Borriello, A.; Nobori, T.; et al. Purification and characterization of recombinant human 5'-methylthioadenosine phosphorylase: definite identification coding cDNA (1996), Biochem. Biophys. Res. Commun., 223, 514-519.
[Cacciapuoti 1999] Cacciapuoti, G.; Fusco, S.; Caiazzo, N.; Zappia, V.; Porcelli, M. Heterologous expression of 5'-methylthioadenosine phosphorylase from the archaeon Sulfolobus solfataricus: characterization of the recombinant protein and involvement of disulfide bonds in thermophilicity and thermostability (1999), Protein Expr. Purif., 16, 125-135.
[Bacchi 1999] Bacchi, C.J.; Goldberg, B.; Rattendi, D.; Gorrell, T.E.; Spiess, A.J.; Sufrin, J.R. Metabolic effects of a methylthioadenosine phosphorylase substrate analog on african trypanosomes (1999), Biochem. Pharmacol., 57, 89-96.
[Appleby 1999] Appleby, T.C.; Erion, M.D.; Ealick, S.E. The structure of human 5'-deoxy-5'-methylthioadenosine phosphorylase at 1.7 A resolution provides insights into substrate binding and catalysis (1999), Structure, 7, 629-641.
[Slominska 2000] Slominska, E.M.; Kalsi, K.K.; Yacoub, M.H.; Smolenski, R.T. The role of 5'-deoxy-5'-methyl thioadenosine phosphorylase in cardiac adenosine breakdown and adenine production (2000), Adv. Exp. Med. Biol., 486, 159-162.
[Cacciapuoti 2001] Cacciapuoti, G.; Servillo, L.; Moretti, M.A.; Porcelli, M. Conformational changes and stabilization induced by phosphate binding to 5'-methylthioadenosine phosphorylase from the thermophilic archaeon Sulfolobus solfataricus (2001), Extremophiles, 5, 295-302.
[Appleby 2001] Appleby, T.C.; Mathews, I.I.; Porcelli, M.; Cacciapuoti, G.; Ealick, S.E. Three-dimensional structure of a hyperthermophilic 5'-deoxy-5'-methylthioadenosine phosphorylase from Sulfolobus solfataricus (2001), J. Biol. Chem., 276, 39232-39242.
[Cacciapuoti 2003] Cacciapuoti, G.; Bertoldo, C.; Brio, A.; Zappia, V.; Porcelli, M. Purification and characterization of 5'-methylthioadenosine phosphorylase from the hyperthermophilic archaeon Pyrococcus furiosus. Substrate specificity and primary structure analysis (2003), Extremophiles, 7, 159-168.
[Singh 2004] Singh, V.; Shi, W.; Evans, G.B.; Tyler, P.C.; Furneaux, R.H.; Almo, S.C.; Schramm, V.L. Picomolar transition state analogue inhibitors of human 5'-methylthioadenosine phosphorylase and X-ray structure with MT-immucillin-A (2004), Biochemistry, 43, 9-18.
[Cacciapuoti 2004] Cacciapuoti, G.; Moretti, M.A.; Forte, S.; Brio, A.; Camardella, L.; Zappia, V.; Porcelli, M. Methylthioadenosine phosphorylase from the archaeon Pyrococcus furiosus. Mechanism of the reaction and assignment of disulfide bonds (2004), Eur. J. Biochem., 271, 4834-4844.
[Cacciapuoti 2005] Cacciapuoti, G.; Forte, S.; Moretti, M.A.; Brio, A.; Zappia, V.; Porcelli, M. A novel hyperthermostable 5'-deoxy-5'-methylthioadenosine phosphorylase from the archaeon Sulfolobus solfataricus (2005), FEBS J., 272, 1886-1899.
[Singh 2006] Singh, V.; Schramm, V.L. Transition-state structure of human 5-methylthioadenosine phosphorylase (2006), J. Am. Chem. Soc., 128, 14691-14696.
[Evans 2005] Evans, G.B.; Furneaux, R.H.; Lenz, D.H.; Painter, G.F.; Schramm, V.L.; Singh, V.; Tyler, P.C. Second generation transition state analogue inhibitors of human 5-methylthioadenosine phosphorylase (2005), J. Med. Chem., 48, 4679-4689.
[Cacciapuoti 1996] Cacciapuoti, G.; Porcelli, M.; Bertoldo, C.; Fusco, S.; De Rosa, M.; Zappia, V. Extremely thermophilic and thermostable 5'-methylthioadenosine phosphorylase from the archaeon Sulfolobus solfataricus. Gene cloning and amino acid sequence determination. (1996), Eur. J. Biochem., 239, 632-637.
[Siu 2008] Siu, K.K.; Lee, J.E.; Sufrin, J.R.; Moffatt, B.A.; McMillan, M.; Cornell, K.A.; Isom, C.; Howell, P.L. Molecular determinants of substrate specificity in plant 5-methylthioadenosine nucleosidases (2008), J. Mol. Biol., 378, 112-128.
[Oh 2008] Oh, S.I.; Park, J.; Yoon, S.; Kim, Y.; Park, S.; Ryu, M.; Nam, M.J.; Ok, S.H.; Kim, J.K.; Shin, J.S.; Kim, K.N. The Arabidopsis calcium sensor calcineurin B-like 3 inhibits the 5'-methylthioadenosine nucleosidase in a calcium-dependent manner (2008), Plant Physiol., 148, 1883-1896.
[Park 2009] Park, E.Y.; Choi, W.S.; Oh, S.I.; Kim, K.N.; Shin, J.S.; Song, H.K. Biochemical and structural characterization of 5-methylthioadenosine nucleosidases from Arabidopsis thaliana (2009), Biochem. Biophys. Res. Commun., 381, 619-624.
[Zhang 2006] Zhang, Y.; Porcelli, M.; Cacciapuoti, G.; Ealick, S.E. The crystal structure of 5-deoxy-5-methylthioadenosine phosphorylase II from Sulfolobus solfataricus, a thermophilic enzyme stabilized by intramolecular disulfide bonds (2006), J. Mol. Biol., 357, 252-262.
[Zhang 2012] Zhang, Y.; Zwart, P.H.; Ealick, S.E. A corrected space group for Sulfolobus sulfataricus 5'-deoxy-5'-methylthioadenosine phosphorylase II (2012), Acta Crystallogr. Sect. D, 68, 249-252.
[Guan 2011] Guan, R.; Ho, M.C.; Brenowitz, M.; Tyler, P.C.; Evans, G.B.; Almo, S.C.; Schramm, V.L. Entropy-driven binding of picomolar transition state analogue inhibitors to human 5-methylthioadenosine phosphorylase (2011), Biochemistry, 50, 10408-10417.
[Cacciapuoti 2011] Cacciapuoti, G.; Marabotti, A.; Fuccio, F.; Porcelli, M. Unraveling the structural and functional differences between purine nucleoside phosphorylase and 5-deoxy-5-methylthioadenosine phosphorylase from the archaeon Pyrococcus furiosus (2011), Biochim. Biophys. Acta, 1814, 1358-1366.
[Buckoreelall 2012] Buckoreelall, K.; Sun, Y.; Hobrath, J.V.; Wilson, L.; Parker, W.B. Identification of Rv0535 as methylthioadenosine phosphorylase from Mycobacterium tuberculosis (2012), Tuberculosis, 92, 139-147.
[Porcelli 1997] Porcelli, M.; Cacciapuoti, G.; Fusco, S.; Massa, R.; d'Ambrosio, G.; Bertoldo, C.; De Rosa, M.; Zappia, V. Non-thermal effects of microwaves on proteins: thermophilic enzymes as model system (1997), FEBS Lett., 402, 102-106.
[Kang 2014] Kang, X.; Zhao, Y.; Jiang, D.; Li, X.; Wang, X.; Wu, Y.; Chen, Z.; Zhang, X.C. Crystal structure and biochemical studies of Brucella melitensis 5-methylthioadenosine/S-adenosylhomocysteine nucleosidase (2014), Biochem. Biophys. Res. Commun., 446, 965-970.
[Bagarolo 2015] Bagarolo, M.L.; Porcelli, M.; Martino, E.; Feller, G.; Cacciapuoti, G. Multiple disulfide bridges modulate conformational stability and flexibility in hyperthermophilic archaeal purine nucleoside phosphorylase (2015), Biochim. Biophys. Acta, 1854, 1458-1465.
[Vodnala 2016] Vodnala, M.; Ranjbarian, F.; Pavlova, A.; de Koning, H.P.; Hofer, A. Trypanosoma brucei methylthioadenosine phosphorylase protects the parasite from the antitrypanosomal effect of deoxyadenosine: implications for the pharmacology of adenosine antimetabolites (2016), J. Biol. Chem., 291, 11717-11726.
[Bistulfi 2016] Bistulfi, G.; Affronti, H.C.; Foster, B.A.; Karasik, E.; Gillard, B.; Morrison, C.; Mohler, J.; Phillips, J.G.; Smiraglia, D.J. The essential role of methylthioadenosine phosphorylase in prostate cancer (2016), Oncotarget, 7, 14380-14393.
[Bartasun 2013] Bartasun, P.; Cieslinski, H.; Bujacz, A.; Wierzbicka-Wos, A.; Kur, J. A study on the interaction of rhodamine B with methylthioadenosine phosphorylase protein sourced from an antarctic soil metagenomic library (2013), PLoS ONE, 8, e55697.
[Firestone 2017] Firestone, R.S.; Cameron, S.A.; Karp, J.M.; Arcus, V.L.; Schramm, V.L. Heat capacity changes for transition-state analogue binding and catalysis with human 5'-methylthioadenosine phosphorylase (2017), ACS Chem. Biol., 12, 464-473 .
[Torini 2016] Torini, J.R.; Brandao-Neto, J.; DeMarco, R.; Pereira, H.D. Crystal structure of Schistosoma mansoni adenosine phosphorylase/5'-methylthioadenosine phosphorylase and its importance on adenosine salvage pathway (2016), PLoS Negl. Trop. Dis., 10, e0005178 .